ACEF-LIPOATE (cpd28683) in ModelSEED biochemistry

Formed in:
- E2P-MONOMER + LIPOYL-ACP <=> ACP + ACEF-LIPOATE (rxn28545)
- ATP + (R)-Lipoic acid + E2P-MONOMER <=> PPi + AMP + ACEF-LIPOATE (rxn28556)